# ketoconazole
Type: synthetic organic, approved drug

Targets:
- CYP3A4 [CYP3A4] (inhibitor, inhibition; pKi 7.0; human; PMID 25923589)
- Kv1.8 [KCNA10] (channel blocker; pIC50 6.3; human; PMID 10836990)